# kelch repeat and BTB domain-containing protein 8
KEGG ortholog K10475
Symbol: KBTBD8

Genes in model organisms:
  Homo sapiens (human): KBTBD8
  Mus musculus (house mouse): Kbtbd8
  Rattus norvegicus (rat): Kbtbd8
